Source: MetaCyc pathway diagram

Processes:
1. 2-oxoglutarate + DIBOA-Glc + O2 => succinate + CO2 + TRIBOA-β-D-glucoside
   catalysed by: DIMBOA-glucoside dioxygenase
2. TRIBOA-β-D-glucoside + SAM => H+ + SAH + DIMBOA-β-D-glucoside
   catalysed by: TRIBOA-glucoside methyltransferase

This is the pathway DIMBOA-glucoside biosynthesis

Identifier: PWY-6950
